Relations of Homo sapiens MPC2 in Comparative Toxicogenomics Database, through Pathway Commons
This database curates links between chemicals and genes. Its gene-to-gene pairs are inferred by rule, often only because both genes are linked to the same chemical, so the cited papers may not show a direct effect.

MPC2 has its expression controlled by NOG [PMID 27188386].
MPC2 is affected by 17beta-hydroxy-5alpha-androstan-3-one [PMID 29581250]; Bisphenol B [PMID 34186270]; Lactic Acid [PMID 30851411]; aflatoxin B1 [PMID 21641981, 22100608, 27153756]; benzo[a]pyrene [PMID 22228805, 32234424]; bisphenol A [PMID 21786754, 29275510, 30903817, 34186270]; cisplatin [PMID 27594783]; copper(II) sulfate [PMID 19549813]; cyclosporin A [PMID 20106945, 25562108]; diethylstilbestrol [PMID 36621641]; dorsomorphin [PMID 27188386]; doxorubicin [PMID 29803840]; enzalutamide [PMID 29581250]; hydrogen peroxide [PMID 20044591]; isotretinoin [PMID 20436886]; ivermectin [PMID 32959892]; lead(0) [PMID 28903495]; menadione [PMID 20044591]; methyl methanesulfonate [PMID 23649840]; methylmercury chloride [PMID 28001369]; paracetamol [PMID 25704631, 29067470]; phenylmercury acetate [PMID 26272509, 27188386]; quercetin [PMID 21632981]; silicon dioxide [PMID 25895662]; sunitinib [PMID 31533062].
MPC2 is affected by valproic acid [PMID 23179753, 27188386, 29154799]; zoledronic acid [PMID 24714768].